GnRH signaling pathway involves multiple molecular interactions regulating gonadotropin gene expression and secretion
Estradiol Reverses Ovariectomy-Induced Disruption of Hypothalamic Gene Expression and Behavior via Modulation of Gonadotropin Releasing Hormone and Calcium Signaling Pathways. Asim Muhammad, et al. Animals (Basel). 2025 May;15(10). PMC12108420, F12

The GnRH signaling pathway involves multiple molecular interactions regulating gonadotropin gene expression and secretion. GnRH (Gonadotropin-releasing hormone) binds to GnRHR, activating intracellular cascades via IP3R (Inositol 1,4,5-Trisphosphate Receptor), which mediates calcium release, and CaM (Calmodulin), a calcium-binding messenger that activates CaMK (Calmodulin-Dependent Kinase), influencing gene transcription. CACN (Calcium Channel) facilitates calcium influx, crucial for cellular responses. PKC (Protein Kinase C) and PYK2 (Proline-rich Tyrosine Kinase 2) integrate multiple signaling inputs to modulate downstream kinases. The EGFR (Epidermal Growth Factor Receptor) pathway, via Grb2 (Growth Factor Receptor-Bound Protein 2), activates Ras-MAPK signaling, leading to transcription factor activation, including ELK1 (ETS Like-1 Protein) and Egr (Early Growth Response Protein), which regulate target gene expression essential for reproductive function

Possible Homo sapiens genes, matched automatically to the figure's text: GNRHR, GC, SRC, CDC42, JUN, MMP2, EGF, EGFR, GRB2, RAF1, ELK1
